protein-glucosylgalactosylhydroxylysine glucosidase
Rhea reaction RHEA:11068

Enzyme classification: EC 3.2.1.107, protein-glucosylgalactosylhydroxylysine glucosidase
Equation: (5R)-5-O-[alpha-D-glucosyl-(1->2)-beta-D-galactosyl]-5-hydroxy-L-lysyl-[collagen] + H2O = (5R)-5-O-(beta-D-galactosyl)-5-hydroxy-L-lysyl-[collagen] + D-glucose
Left side:
- (5R)-5-O-[alpha-D-glucosyl-(1->2)-beta-D-galactosyl]-5-hydroxy-L-lysyl-[collagen]: GENERIC:12754; reactive part (5R)-5-O-[alpha-D-glucosyl-(1->2)-beta-D-galactosyl]-5-hydroxy-L-lysine residue (CHEBI:133452)
- H2O [water]: CHEBI:15377; formula H2O, charge 0; SMILES O
Right side:
- (5R)-5-O-(beta-D-galactosyl)-5-hydroxy-L-lysyl-[collagen]: GENERIC:12753; reactive part (5R)-5-O-(beta-D-galactosyl)-5-hydroxy-L-lysine residue (CHEBI:133443)
- D-glucose [D-glucopyranose]: CHEBI:4167; formula C6H12O6, charge 0; SMILES OC[C@H]1OC(O)[C@H](O)[C@@H](O)[C@@H]1O
Reaction SMILES (left to right): *N[C@@H](CC[C@H](C[NH3+])O[C@@H]1O[C@H](CO)[C@H](O)[C@H](O)[C@H]1O[C@H]1O[C@H](CO)[C@@H](O)[C@H](O)[C@H]1O)C(*)=O.[H]O[H]>>*N[C@@H](CC[C@H](C[NH3+])O[C@@H]1O[C@H](CO)[C@H](O)[C@H](O)[C@H]1O)C(*)=O.OC[C@H]1OC(O)[C@H](O)[C@@H](O)[C@@H]1O
Status: approved, chemically balanced.
Gene Ontology function: GO:0047402 protein-glucosylgalactosylhydroxylysine glucosidase activity
Cross-references: MetaCyc 3.2.1.107-RXN; KEGG R04503

Enzymes curated in Swiss-Prot (5 proteins, 5 organisms):
- Gallus gallus (Chicken): PGGHG, Protein-glucosylgalactosylhydroxylysine glucosidase (F1NZI4; experimental; PMID:26682924)
- Homo sapiens (Human): PGGHG, Protein-glucosylgalactosylhydroxylysine glucosidase (Q32M88; experimental; PMID:26682924)
- Danio rerio (Zebrafish) (Brachydanio rerio): pgghg, Protein-glucosylgalactosylhydroxylysine glucosidase (A0JMP0; by similarity)
- Dictyostelium discoideum (Social amoeba): pgghg, Protein-glucosylgalactosylhydroxylysine glucosidase (Q54KX5; by similarity)
- Mus musculus (Mouse): Pgghg, Protein-glucosylgalactosylhydroxylysine glucosidase (Q8BP56; by similarity)

Literature: PMID:385599, PMID:26682924, PMID:385589, PMID:7460918
